pgsA, phosphatidylglycerophosphate synthetase (Escherichia coli K-12)

Lipid-related gene in the LIPID MAPS Proteome Database (LMP007645). Gene ID 945791. UniProt P0ABF8.

Synonyms: ECK1911; JW1897
Summary: Overexpression causes filamentous biofilm formation. [More information is available at EcoGene: EG10706].
Catalytic Activity: CDP-diacylglycerol + sn-glycerol 3-phosphate = CMP + 3(3-sn-phosphatidyl)-sn-glycerol 1-phosphate.
Function: This protein catalyzes the committed step to the synthesis of the acidic phospholipids.
Pathway: Phospholipid metabolism; phosphatidylglycerol biosynthesis; phosphatidylglycerol from CDP-diacylglycerol: step 1/2.
Similarity: Belongs to the CDP-alcohol phosphatidyltransferase class-I family. {ECO:0000305}.
Subcellular Location: Cell inner membrane; Multi-pass membrane protein.
KEGG pathways: Glycerophospholipid metabolism; Metabolic pathways
BioCyc pathways: cardiolipin biosynthesis I; cardiolipin biosynthesis III; phosphatidylglycerol biosynthesis II (non-plastidic); phosphatidylglycerol biosynthesis I (plastidic); phospholipid biosynthesis I
GO function: CDP-diacylglycerol-glycerol-3-phosphate 3-phosphatidyltransferase activity (IEA)
GO process: phosphatidylglycerol biosynthetic process (IEA)
GO component: integral component of membrane (IDA); plasma membrane (IEA)
Domains: CDP-alcohol phosphatidyltransferase; CDP-diacylglycerol--glycerol-3-phosphate 3-phosphatidyltransferase; PGP_synthase_bac